JHW 015
Rattus norvegicus, Comparative Toxicogenomics Database, MeSH C402944

JHW 015 binds to protein:
- Cnr2 (PMID 10688601)

Interactions in context:
- JHW 015 binds to and results in increased activity of TRPV1 protein (PMID 18550765)

Effects on cell and tissue processes:
- JHW 015 affects locomotion involved in locomotory behavior (PMID 28914627)
- Rimonabant affects the reaction [JHW 015 affects locomotion involved in locomotory behavior] (PMID 28914627)
- JHW 015 results in decreased response to heat, in Tail (PMID 28914627)
- Rimonabant inhibits the reaction [JHW 015 results in decreased response to heat], in Tail (PMID 28914627)
- SR 144528 inhibits the reaction [JHW 015 results in decreased response to heat], in Tail (PMID 28914627)
- JHW 015 inhibits the reaction [Freund's Adjuvant results in increased response to pain], in Foot (PMID 28914627)
